Reaction: (9Z)-octadecenoate (MNXM1364393) + H(+) (MNXM1) + Cholesterol (MNXM726123) = cholesteryl (9Z-octadecenoate) (MNXM730830) + H2O (WATER)
Mass and charge balanced.

The same reaction in each source database:
- SABIO-RK: H2O + Cholesteryl oleate = Cholesterol + Oleate

Names: carboxylesterase; sterol esterase; triacylglycerol lipase
EC numbers: 3.1.1.1 (carboxylesterase); 3.1.1.13 (sterol esterase); 3.1.1.3 (triacylglycerol lipase)
Source identifiers: SABIO-RK 10294
MetaNetX MNXR126701
